One subsystem of OptFlux repository model iOD907, a genome-scale metabolic model of Kluyveromyces lactis NRRL Y-1140: 760 reactions and 262 genes (part 6 of 8).

- C00002 ATP [cytoplasmic] + C00001 H2O [cytoplasmic] + C00342 Thioredoxin [cytoplasmic] → C00009 Orthophosphate [cytoplasmic] + C00008 ADP [cytoplasmic] + C00342 Thioredoxin [extracellular]. T02494 0 0 84 0 0 C7 (1.0ATP(CYTO)+1.0H2O(CYTO)+1.0Thioredoxin(CYTO)=>1.0Orthophosphate(CYTO)+1.0ADP(CYTO)+1.0Thioredoxin(EXTR)), encoded by ATP18_KLULA_KLLA0B04400g or COX7_KLULA_KLLA0B08712g or KLLA0A05841g or KLLA0B03091g or KLLA0B05786g or KLLA0B11187g or KLLA0C09823g or KLLA0C11957g or KLLA0C15587g or KLLA0D08536g or KLLA0E01145g or KLLA0E02025g or KLLA0E11705g or KLLA0E19823g or KLLA0E24553g or KLLA0F02057g or KLLA0F26829g or SDH4_KLULA_KLLA0D18117g or TIM18_KLULA_KLLA0F25080g.
- C00342 Thioredoxin [cytoplasmic] → C00342 Thioredoxin [mitochondrial]. T02961 84 C4 (1.0Thioredoxin(CYTO)=>1.0Thioredoxin(MITO)), encoded by KLLA0E16963g.
- C00342 Thioredoxin [mitochondrial] → C00342 Thioredoxin [cytoplasmic]. T02059 84 C4 (1.0Thioredoxin(MITO)=>1.0Thioredoxin(CYTO)), encoded by KLLA0E00925g.
- C00002 ATP [mitochondrial] + C00001 H2O [mitochondrial] + C00342 Thioredoxin [mitochondrial] → C00009 Orthophosphate [mitochondrial] + C00008 ADP [mitochondrial] + C00342 Thioredoxin [cytoplasmic]. T02494 0 0 84 0 0 C4 (1.0ATP(MITO)+1.0H2O(MITO)+1.0Thioredoxin(MITO)=>1.0Orthophosphate(MITO)+1.0ADP(MITO)+1.0Thioredoxin(CYTO)), encoded by ATP18_KLULA_KLLA0B04400g or COX7_KLULA_KLLA0B08712g or KLLA0A05841g or KLLA0B03091g or KLLA0B05786g or KLLA0B11187g or KLLA0C09823g or KLLA0C11957g or KLLA0C15587g or KLLA0D08536g or KLLA0E01145g or KLLA0E02025g or KLLA0E11705g or KLLA0E19823g or KLLA0E24553g or KLLA0F02057g or KLLA0F26829g or SDH4_KLULA_KLLA0D18117g or TIM18_KLULA_KLLA0F25080g.
- C00068_Thiamin diphosphate_C12H19N4O7P2S [mitochondrial] + C00002 ATP [mitochondrial] + C00001 H2O [mitochondrial] → C00068_Thiamin diphosphate_C12H19N4O7P2S [cytoplasmic] + C00009 Orthophosphate [mitochondrial] + C00008 ADP [mitochondrial]. T02631 578 0 0 0 0 C4 (1.0Thiamindiphosphate(MITO)+1.0ATP(MITO)+1.0H2O(MITO)=>1.0Thiamindiphosphate(CYTO)+1.0Orthophosphate(MITO)+1.0ADP(MITO)), encoded by MDL2_KLULA_KLLA0D00748g or STE6_KLULA_KLLA0B14256g.
- C00068_Thiamin diphosphate_C12H19N4O7P2S [cytoplasmic] + C00002 ATP [cytoplasmic] + C00001 H2O [cytoplasmic] → C00068_Thiamin diphosphate_C12H19N4O7P2S [extracellular] + C00009 Orthophosphate [cytoplasmic] + C00008 ADP [cytoplasmic]. T02631 578 0 0 0 0 C7 (1.0Thiamindiphosphate(CYTO)+1.0ATP(CYTO)+1.0H2O(CYTO)=>1.0Thiamindiphosphate(EXTR)+1.0Orthophosphate(CYTO)+1.0ADP(CYTO)), encoded by KLLA0D03476g or KLLA0D04059g or KLLA0F21692g or MDL2_KLULA_KLLA0D00748g or STE6_KLULA_KLLA0B14256g or YBT1_KLULA_KLLA0E00529g or YCF1_KLULA_KLLA0F20075g.
- C00068_Thiamin diphosphate_C12H19N4O7P2S [extracellular] → C00068_Thiamin diphosphate_C12H19N4O7P2S [cytoplasmic]. T02245 C7 (1.0Thiamindiphosphate(EXTR)=>1.0Thiamindiphosphate(CYTO)), encoded by KLLA0B01177g.
- C00068_Thiamin diphosphate_C12H19N4O7P2S [cytoplasmic] ⇌ C00068_Thiamin diphosphate_C12H19N4O7P2S [extracellular]. T00016 2475 C9 (1.0Thiamindiphosphate(CYTO)<=>1.0Thiamindiphosphate(EXTR)), encoded by GRP78_KLLA0D09559g.
- C00002 ATP [mitochondrial] + C00051 Glutathione [mitochondrial] + C00001 H2O [mitochondrial] → C00009 Orthophosphate [mitochondrial] + C00008 ADP [mitochondrial] + C00051 Glutathione [cytoplasmic]. T02780 0 217 0 0 0 C4 (1.0ATP(MITO)+1.0Glutathione(MITO)+1.0H2O(MITO)=>1.0Orthophosphate(MITO)+1.0ADP(MITO)+1.0Glutathione(CYTO)), encoded by ATM1_KLLA0A10131g or MDL1_KLULA_KLLA0C01991g or MDL2_KLULA_KLLA0D00748g or STE6_KLULA_KLLA0B14256g.
- C00002 ATP [cytoplasmic] + C00051 Glutathione [cytoplasmic] + C00001 H2O [cytoplasmic] → C00009 Orthophosphate [cytoplasmic] + C00008 ADP [cytoplasmic] + C00051 Glutathione [extracellular]. T02780 0 217 0 0 0 C7 (1.0ATP(CYTO)+1.0Glutathione(CYTO)+1.0H2O(CYTO)=>1.0Orthophosphate(CYTO)+1.0ADP(CYTO)+1.0Glutathione(EXTR)), encoded by ATM1_KLLA0A10131g or MDL1_KLULA_KLLA0C01991g or MDL2_KLULA_KLLA0D00748g or STE6_KLULA_KLLA0B14256g.
- C00002 ATP [cytoplasmic] + C00001 H2O [cytoplasmic] + C05441_Vitamin D2_C28H44O [extracellular] → C00009 Orthophosphate [cytoplasmic] + C00008 ADP [cytoplasmic] + C05441_Vitamin D2_C28H44O [cytoplasmic]. T02699 0 0 1868 0 0 C7 (1.0ATP(CYTO)+1.0H2O(CYTO)+1.0VitaminD2(EXTR)=>1.0Orthophosphate(CYTO)+1.0ADP(CYTO)+1.0VitaminD2(CYTO)), encoded by KLLA0D03476g.
- C00002 ATP [cytoplasmic] + C00001 H2O [cytoplasmic] + C05441_Vitamin D2_C28H44O [cytoplasmic] → C00009 Orthophosphate [cytoplasmic] + C00008 ADP [cytoplasmic] + C05441_Vitamin D2_C28H44O [extracellular]. T02578 0 0 1868 0 0 C7 (1.0ATP(CYTO)+1.0H2O(CYTO)+1.0VitaminD2(CYTO)=>1.0Orthophosphate(CYTO)+1.0ADP(CYTO)+1.0VitaminD2(EXTR)), encoded by DNF3_KLULA_DRS2_KLLA0E01651g or DRS2_KLULA_KLLA0A04015g or KLLA0D04554g or KLLA0F21692g or NEO1_KLULA_ALA2_KLLA0C08393g or SPF1_KLULA_KLLA0E22265g or YPK9_KLULA_KLLA0B08217g.
- C00002 ATP [cytoplasmic] + C00001 H2O [cytoplasmic] + C01204_Phytic acid_C6H18O24P6 [extracellular] → C00009 Orthophosphate [cytoplasmic] + C00008 ADP [cytoplasmic] + C01204_Phytic acid_C6H18O24P6 [cytoplasmic]. T02699 0 0 1870 0 0 C7 (1.0ATP(CYTO)+1.0H2O(CYTO)+1.0Phyticacid(EXTR)=>1.0Orthophosphate(CYTO)+1.0ADP(CYTO)+1.0Phyticacid(CYTO)), encoded by KLLA0D03476g.
- C00002 ATP [cytoplasmic] + C00001 H2O [cytoplasmic] + C01204_Phytic acid_C6H18O24P6 [cytoplasmic] → C00009 Orthophosphate [cytoplasmic] + C00008 ADP [cytoplasmic] + C01204_Phytic acid_C6H18O24P6 [extracellular]. T02578 0 0 1870 0 0 C7 (1.0ATP(CYTO)+1.0H2O(CYTO)+1.0Phyticacid(CYTO)=>1.0Orthophosphate(CYTO)+1.0ADP(CYTO)+1.0Phyticacid(EXTR)), encoded by KLLA0D04554g or KLLA0F21692g.
- C00158 Citrate [cytoplasmic] ⇌ C00158 Citrate [extracellular]. T00016 4036 C9 (1.0Citrate(CYTO)<=>1.0Citrate(EXTR)), encoded by GRP78_KLLA0D09559g or KLLA0E15423g.
- C00158 Citrate [extracellular] + C00080 H+ [extracellular] → C00158 Citrate [cytoplasmic] + C00080 H+ [cytoplasmic]. T00839 C7 (1.0Citrate(EXTR)+1.0H+(EXTR)=>1.0Citrate(CYTO)+1.0H+(CYTO)), encoded by KLLA0C07447g.
- C00158 Citrate [mitochondrial] ⇌ C00158 Citrate [cytoplasmic]. T00016 4036 C4 (1.0Citrate(MITO)<=>1.0Citrate(CYTO)), encoded by KLLA0E15423g.
- C00149 (S)-Malate [cytoplasmic] ⇌ C00149 (S)-Malate [extracellular]. T00016 4584 C9 (1.0(S)-Malate(CYTO)<=>1.0(S)-Malate(EXTR)), encoded by GRP78_KLLA0D09559g or KLLA0E15423g.
- C00149 (S)-Malate [cytoplasmic] + C00026 2-Oxoglutarate [extracellular] ⇌ C00149 (S)-Malate [extracellular] + C00026 2-Oxoglutarate [cytoplasmic]. T01237 C9 (1.0(S)-Malate(CYTO)+1.02-Oxoglutarate(EXTR)<=>1.0(S)-Malate(EXTR)+1.02-Oxoglutarate(CYTO)), encoded by AAC_KLLA0E12365g or KLLA0B12826g or KLLA0D07073g or KLLA0F04697g.
- C00026 2-Oxoglutarate [cytoplasmic] + C00122 Fumarate [extracellular] ⇌ C00026 2-Oxoglutarate [extracellular] + C00122 Fumarate [cytoplasmic]. T01243 C9 (1.02-Oxoglutarate(CYTO)+1.0Fumarate(EXTR)<=>1.02-Oxoglutarate(EXTR)+1.0Fumarate(CYTO)), encoded by KLLA0B12826g or KLLA0D07073g.
- C00149 (S)-Malate [cytoplasmic] + C00122 Fumarate [extracellular] ⇌ C00149 (S)-Malate [extracellular] + C00122 Fumarate [cytoplasmic]. T01247 C9 (1.0(S)-Malate(CYTO)+1.0Fumarate(EXTR)<=>1.0(S)-Malate(EXTR)+1.0Fumarate(CYTO)), encoded by KLLA0B12826g or KLLA0D07073g.
- C00122 Fumarate [cytoplasmic] + C00036 Oxaloacetate [extracellular] ⇌ C00122 Fumarate [extracellular] + C00036 Oxaloacetate [cytoplasmic]. T01251 C9 (1.0Fumarate(CYTO)+1.0Oxaloacetate(EXTR)<=>1.0Fumarate(EXTR)+1.0Oxaloacetate(CYTO)), encoded by KLLA0B12826g or KLLA0D07073g.
- C00122 Fumarate [cytoplasmic] ⇌ C00122 Fumarate [extracellular]. T00016 2506 C9 (1.0Fumarate(CYTO)<=>1.0Fumarate(EXTR)), encoded by GRP78_KLLA0D09559g or KLLA0E15423g.
- C00026 2-Oxoglutarate [cytoplasmic] ⇌ C00026 2-Oxoglutarate [extracellular]. T00016 3167 C9 (1.02-Oxoglutarate(CYTO)<=>1.02-Oxoglutarate(EXTR)), encoded by GRP78_KLLA0D09559g or KLLA0E15423g.
- C00002 ATP [cytoplasmic] + C00001 H2O [cytoplasmic] + C00468 Estrone [extracellular] → C00009 Orthophosphate [cytoplasmic] + C00008 ADP [cytoplasmic] + C00468 Estrone [cytoplasmic]. T02699 0 0 1864 0 0 C7 (1.0ATP(CYTO)+1.0H2O(CYTO)+1.0Estrone(EXTR)=>1.0Orthophosphate(CYTO)+1.0ADP(CYTO)+1.0Estrone(CYTO)), encoded by KLLA0D03476g.
- C00002 ATP [cytoplasmic] + C00001 H2O [cytoplasmic] + C00468 Estrone [cytoplasmic] → C00009 Orthophosphate [cytoplasmic] + C00008 ADP [cytoplasmic] + C00468 Estrone [extracellular]. T02578 0 0 1864 0 0 C7 (1.0ATP(CYTO)+1.0H2O(CYTO)+1.0Estrone(CYTO)=>1.0Orthophosphate(CYTO)+1.0ADP(CYTO)+1.0Estrone(EXTR)), encoded by DNF3_KLULA_DRS2_KLLA0E01651g or DRS2_KLULA_KLLA0A04015g or KLLA0D04554g or KLLA0F21692g or NEO1_KLULA_ALA2_KLLA0C08393g or SPF1_KLULA_KLLA0E22265g or YPK9_KLULA_KLLA0B08217g.
- C00134 Putrescine [extracellular] + C00080 H+ [extracellular] → C00134 Putrescine [cytoplasmic] + C00080 H+ [cytoplasmic]. T01396 C7 (1.0Putrescine(EXTR)+1.0H+(EXTR)=>1.0Putrescine(CYTO)+1.0H+(CYTO)), encoded by KLLA0A06886g or KLLA0A06930g or KLLA0A10813g or KLLA0A11770g or KLLA0B00385g or KLLA0B06776g or KLLA0B09922g or KLLA0B14685g or KLLA0C01606g or KLLA0C02343g or KLLA0C02365g or KLLA0C15521g or KLLA0C15873g or KLLA0D16830g or KLLA0E12959g or KLLA0E14675g or KLLA0E16281g or KLLA0E24993g or KLLA0F01012g or KLLA0F23419g or KLLA0F27093g.
- C00099 beta-Alanine [extracellular] + C00080 H+ [extracellular] → C00099 beta-Alanine [cytoplasmic] + C00080 H+ [cytoplasmic]. T01399 C7 (1.0beta-Alanine(EXTR)+1.0H+(EXTR)=>1.0beta-Alanine(CYTO)+1.0H+(CYTO)), encoded by KLLA0A06886g or KLLA0A06930g or KLLA0A10813g or KLLA0A11770g or KLLA0B06776g or KLLA0B09922g or KLLA0B14685g or KLLA0C01606g or KLLA0C02343g or KLLA0C02365g or KLLA0C15873g or KLLA0D16830g or KLLA0E16281g or KLLA0F01012g or KLLA0F23419g or KLLA0F27093g.
- C00049 L-Aspartate [extracellular] + C00080 H+ [extracellular] → C00049 L-Aspartate [cytoplasmic] + C00080 H+ [cytoplasmic]. T00955 C7 (1.0L-Aspartate(EXTR)+1.0H+(EXTR)=>1.0L-Aspartate(CYTO)+1.0H+(CYTO)), encoded by KLLA0C02277g or KLLA0E06931g or KLLA0E08559g.
- C00049 L-Aspartate [mitochondrial] ⇌ C00049 L-Aspartate [cytoplasmic]. T00016 2938 C4 (1.0L-Aspartate(MITO)<=>1.0L-Aspartate(CYTO)), encoded by KLLA0E15423g.
- C00049 L-Aspartate [cytoplasmic] ⇌ C00049 L-Aspartate [extracellular]. T00016 2938 C9 (1.0L-Aspartate(CYTO)<=>1.0L-Aspartate(EXTR)), encoded by GRP78_KLLA0D09559g or KLLA0E15423g.
- C00049 L-Aspartate [cytoplasmic] → C00049 L-Aspartate [extracellular]. T00129 19 C7 (1.0L-Aspartate(CYTO)=>1.0L-Aspartate(EXTR)), encoded by KLLA0A03883g or KLLA0A10681g or KLLA0C13233g or KLLA0C15961g or KLLA0E21759g or KLLA0F19448g.
- C00334 4-Aminobutanoate [extracellular] + C00080 H+ [extracellular] → C00334 4-Aminobutanoate [cytoplasmic] + C00080 H+ [cytoplasmic]. T00897 C7 (1.04-Aminobutanoate(EXTR)+1.0H+(EXTR)=>1.04-Aminobutanoate(CYTO)+1.0H+(CYTO)), encoded by KLLA0A06666g or KLLA0A06886g or KLLA0A06930g or KLLA0A10813g or KLLA0A11770g or KLLA0B00385g or KLLA0B06776g or KLLA0B09922g or KLLA0B14685g or KLLA0C01606g or KLLA0C02277g or KLLA0C02343g or KLLA0C02365g or KLLA0C13277g or KLLA0C15521g or KLLA0C15873g or KLLA0D16830g or KLLA0E12959g or KLLA0E13795g or KLLA0E14675g or KLLA0E16281g or KLLA0E24993g or KLLA0F01012g or KLLA0F23419g or KLLA0F27093g.
- C00334 4-Aminobutanoate [cytoplasmic] + C00002 ATP [cytoplasmic] + C00001 H2O [cytoplasmic] → C00334 4-Aminobutanoate [extracellular] + C00009 Orthophosphate [cytoplasmic] + C00008 ADP [cytoplasmic]. T02790 1964 0 0 0 0 C7 (1.04-Aminobutanoate(CYTO)+1.0ATP(CYTO)+1.0H2O(CYTO)=>1.04-Aminobutanoate(EXTR)+1.0Orthophosphate(CYTO)+1.0ADP(CYTO)), encoded by DNF3_KLULA_DRS2_KLLA0E01651g or DRS2_KLULA_KLLA0A04015g or NEO1_KLULA_ALA2_KLLA0C08393g or SPF1_KLULA_KLLA0E22265g or YPK9_KLULA_KLLA0B08217g.
- C00334 4-Aminobutanoate [cytoplasmic] ⇌ C00334 4-Aminobutanoate [extracellular]. T00016 2346 C9 (1.04-Aminobutanoate(CYTO)<=>1.04-Aminobutanoate(EXTR)), encoded by GRP78_KLLA0D09559g or KLLA0E15423g.
- C00334 4-Aminobutanoate [cytoplasmic] → C00334 4-Aminobutanoate [extracellular]. T00129 6 C7 (1.04-Aminobutanoate(CYTO)=>1.04-Aminobutanoate(EXTR)), encoded by KLLA0A03883g or KLLA0A10681g or KLLA0C13233g or KLLA0C15961g or KLLA0E21759g or KLLA0F19448g.
- C00669 gamma-L-Glutamyl-L-cysteine [extracellular] + C00080 H+ [extracellular] → C00669 gamma-L-Glutamyl-L-cysteine [cytoplasmic] + C00080 H+ [cytoplasmic]. T00879 145 0 C7 (1.0gamma-L-Glutamyl-L-cysteine(EXTR)+1.0H+(EXTR)=>1.0gamma-L-Glutamyl-L-cysteine(CYTO)+1.0H+(CYTO)), encoded by KLLA0D15378g or KLLA0E00397g or KLLA0E00419g or KLLA0E12915g or KLLA0F10747g.
- C00002 ATP [cytoplasmic] + C00669 gamma-L-Glutamyl-L-cysteine [cytoplasmic] + C00001 H2O [cytoplasmic] → C00009 Orthophosphate [cytoplasmic] + C00008 ADP [cytoplasmic] + C00669 gamma-L-Glutamyl-L-cysteine [extracellular]. T02780 0 405 0 0 0 C7 (1.0ATP(CYTO)+1.0gamma-L-Glutamyl-L-cysteine(CYTO)+1.0H2O(CYTO)=>1.0Orthophosphate(CYTO)+1.0ADP(CYTO)+1.0gamma-L-Glutamyl-L-cysteine(EXTR)), encoded by ATM1_KLLA0A10131g or MDL1_KLULA_KLLA0C01991g or MDL2_KLULA_KLLA0D00748g or STE6_KLULA_KLLA0B14256g.
- C00116 Glycerol [extracellular] + C00080 H+ [extracellular] → C00116 Glycerol [cytoplasmic] + C00080 H+ [cytoplasmic]. T01789 C7 (1.0Glycerol(EXTR)+1.0H+(EXTR)=>1.0Glycerol(CYTO)+1.0H+(CYTO)), encoded by GUP1_KLLA0E19185g.
- C00116 Glycerol [extracellular] ⇌ C00116 Glycerol [cytoplasmic]. T00074 C7 (1.0Glycerol(EXTR)<=>1.0Glycerol(CYTO)), encoded by KLLA0E00617g.
- C00187 Cholesterol [cytoplasmic] + C00080 H+ [extracellular] → C00187 Cholesterol [extracellular] + C00080 H+ [cytoplasmic]. T02038 C7 (1.0Cholesterol(CYTO)+1.0H+(EXTR)=>1.0Cholesterol(EXTR)+1.0H+(CYTO)), encoded by HMG1_KLULA_KLLA0B04642g or KLLA0F27137g.
- C00059 Sulfate [extracellular] + C00080 H+ [extracellular] → C00059 Sulfate [cytoplasmic] + C00080 H+ [cytoplasmic]. T01794 C7 (1.0Sulfate(EXTR)+1.0H+(EXTR)=>1.0Sulfate(CYTO)+1.0H+(CYTO)), encoded by KLLA0E14059g or KLLA0F19338g.
- C00058 Formate [cytoplasmic] + C00059 Sulfate [extracellular] ⇌ C00058 Formate [extracellular] + C00059 Sulfate [cytoplasmic]. T01839 C7 (1.0Formate(CYTO)+1.0Sulfate(EXTR)<=>1.0Formate(EXTR)+1.0Sulfate(CYTO)), encoded by KLLA0E14059g or KLLA0F19338g.
- C00058 Formate [extracellular] ⇌ C00058 Formate [cytoplasmic]. T00014 C9 (1.0Formate(EXTR)<=>1.0Formate(CYTO)), encoded by FDHC_KLULA_KLLA0F25784g or GRP78_KLLA0D09559g or KLLA0E01167g or KLLA0E15423g.
- C00058 Formate [cytoplasmic] ⇌ C00058 Formate [mitochondrial]. T00014 C4 (1.0Formate(CYTO)<=>1.0Formate(MITO)), encoded by KLLA0E15423g.
- C00058 Formate [mitochondrial] → C00058 Formate [cytoplasmic]. T00120 4501 C4 (1.0Formate(MITO)=>1.0Formate(CYTO)), encoded by KLLA0F15325g.
- C00059 Sulfate [extracellular] + C00288 HCO3- [cytoplasmic] ⇌ C00059 Sulfate [cytoplasmic] + C00288 HCO3- [extracellular]. T01799 C7 (1.0Sulfate(EXTR)+1.0HCO3-(CYTO)<=>1.0Sulfate(CYTO)+1.0HCO3-(EXTR)), encoded by KLLA0E14059g or KLLA0F19338g.
- C00288 HCO3- [cytoplasmic] ⇌ C00288 HCO3- [extracellular]. T00016 907 C9 (1.0HCO3-(CYTO)<=>1.0HCO3-(EXTR)), encoded by GRP78_KLLA0D09559g or KLLA0E15423g.
- C00059 Sulfate [extracellular] ⇌ C00059 Sulfate [cytoplasmic]. T01793 C9 (1.0Sulfate(EXTR)<=>1.0Sulfate(CYTO)), encoded by GRP78_KLLA0D09559g or KLLA0D02112g or KLLA0E04731g or KLLA0F07601g or KLLA0F19338g.
- C00750 Spermine [extracellular] + C00080 H+ [extracellular] → C00750 Spermine [cytoplasmic] + C00080 H+ [cytoplasmic]. T01413 C7 (1.0Spermine(EXTR)+1.0H+(EXTR)=>1.0Spermine(CYTO)+1.0H+(CYTO)), encoded by KLLA0A06886g or KLLA0A06930g or KLLA0A10813g or KLLA0A11770g or KLLA0B00385g or KLLA0B06776g or KLLA0B09922g or KLLA0B14685g or KLLA0C01606g or KLLA0C02343g or KLLA0C02365g or KLLA0C15521g or KLLA0C15873g or KLLA0D16830g or KLLA0E12959g or KLLA0E14675g or KLLA0E16281g or KLLA0E24993g or KLLA0F01012g or KLLA0F23419g or KLLA0F27093g.
- C00065 L-Serine [extracellular] + C00080 H+ [extracellular] → C00065 L-Serine [cytoplasmic] + C00080 H+ [cytoplasmic]. T00926 C7 (1.0L-Serine(EXTR)+1.0H+(EXTR)=>1.0L-Serine(CYTO)+1.0H+(CYTO)), encoded by KLLA0A06666g or KLLA0A06886g or KLLA0A06930g or KLLA0A10813g or KLLA0A11770g or KLLA0B00385g or KLLA0B06776g or KLLA0B09922g or KLLA0B13233g or KLLA0B14685g or KLLA0C01606g or KLLA0C02277g or KLLA0C02343g or KLLA0C02365g or KLLA0C13277g or KLLA0C15521g or KLLA0C15873g or KLLA0D16830g or KLLA0E00507g or KLLA0E06931g or KLLA0E08559g or KLLA0E12959g or KLLA0E13795g or KLLA0E14675g or KLLA0E16281g or KLLA0E24993g or KLLA0F01012g or KLLA0F04125g or KLLA0F04257g or KLLA0F23419g or KLLA0F27093g.
- C00065 L-Serine [mitochondrial] ⇌ C00065 L-Serine [cytoplasmic]. T L-Serine C4 (1.0L-Serine(MITO)<=>1.0L-Serine(CYTO)), no gene assigned.
- C00080 H+ [extracellular] + C00188 L-Threonine [extracellular] → C00080 H+ [cytoplasmic] + C00188 L-Threonine [cytoplasmic]. T00927 C7 (1.0H+(EXTR)+1.0L-Threonine(EXTR)=>1.0H+(CYTO)+1.0L-Threonine(CYTO)), encoded by KLLA0A06666g or KLLA0A06886g or KLLA0A06930g or KLLA0A10813g or KLLA0A11770g or KLLA0B00385g or KLLA0B06776g or KLLA0B09922g or KLLA0B14685g or KLLA0C01606g or KLLA0C02277g or KLLA0C02343g or KLLA0C02365g or KLLA0C13277g or KLLA0C15521g or KLLA0C15873g or KLLA0D16830g or KLLA0E00507g or KLLA0E06931g or KLLA0E08559g or KLLA0E12959g or KLLA0E13795g or KLLA0E14675g or KLLA0E16281g or KLLA0E24993g or KLLA0F01012g or KLLA0F04125g or KLLA0F04257g or KLLA0F23419g or KLLA0F27093g.
- C14818 Fe2+ [extracellular] + C00080 H+ [extracellular] → C14818 Fe2+ [cytoplasmic] + C00080 H+ [cytoplasmic]. T01878 C7 (1.0Fe2+(EXTR)+1.0H+(EXTR)=>1.0Fe2+(CYTO)+1.0H+(CYTO)), encoded by KLLA0A03740g or KLLA0C07447g or KLLA0D09581g or KLLA0F17391g.
- C14818 Fe2+ [extracellular] ⇌ C14818 Fe2+ [cytoplasmic]. T03162 C9 (1.0Fe2+(EXTR)<=>1.0Fe2+(CYTO)), encoded by FET3_KLLA0F26400g or FET5_KLULA_KLLA0D05489g or GRP78_KLLA0D09559g or KLLA0A03025g or KLLA0E14499g or KLLA0F13288g or KLLA0F28039g.
- C00792 D-Arginine [extracellular] + C00080 H+ [extracellular] → C00792 D-Arginine [cytoplasmic] + C00080 H+ [cytoplasmic]. T01118 1 0 C7 (1.0D-Arginine(EXTR)+1.0H+(EXTR)=>1.0D-Arginine(CYTO)+1.0H+(CYTO)), encoded by KLLA0A06666g or KLLA0A06886g or KLLA0A06930g or KLLA0A10813g or KLLA0A11770g or KLLA0B00385g or KLLA0B06776g or KLLA0B09922g or KLLA0B13233g or KLLA0B14685g or KLLA0C01606g or KLLA0C02343g or KLLA0C02365g or KLLA0C15521g or KLLA0C15873g or KLLA0D16830g or KLLA0E12959g or KLLA0E14675g or KLLA0E16281g or KLLA0E24993g or KLLA0F01012g or KLLA0F23419g or KLLA0F27093g.
- C00515 D-Ornithine [extracellular] + C00080 H+ [extracellular] → C00515 D-Ornithine [cytoplasmic] + C00080 H+ [cytoplasmic]. T01403 2 0 C7 (1.0D-Ornithine(EXTR)+1.0H+(EXTR)=>1.0D-Ornithine(CYTO)+1.0H+(CYTO)), encoded by KLLA0A06886g or KLLA0A06930g or KLLA0A10813g or KLLA0A11770g or KLLA0B06776g or KLLA0B09922g or KLLA0B13233g or KLLA0B14685g or KLLA0C01606g or KLLA0C02343g or KLLA0C02365g or KLLA0C15873g or KLLA0D16830g or KLLA0E16281g or KLLA0F01012g or KLLA0F23419g or KLLA0F27093g.
- C00097 L-Cysteine [extracellular] + C00080 H+ [extracellular] → C00097 L-Cysteine [cytoplasmic] + C00080 H+ [cytoplasmic]. T00918 2 0 C7 (1.0L-Cysteine(EXTR)+1.0H+(EXTR)=>1.0L-Cysteine(CYTO)+1.0H+(CYTO)), encoded by KLLA0A06666g or KLLA0A06886g or KLLA0A06930g or KLLA0A10813g or KLLA0A11770g or KLLA0B00385g or KLLA0B06776g or KLLA0B09922g or KLLA0B13233g or KLLA0B14685g or KLLA0C01606g or KLLA0C02277g or KLLA0C02343g or KLLA0C02365g or KLLA0C13277g or KLLA0C15521g or KLLA0C15873g or KLLA0D16830g or KLLA0E00507g or KLLA0E06931g or KLLA0E08559g or KLLA0E12959g or KLLA0E13795g or KLLA0E14675g or KLLA0E16281g or KLLA0E24993g or KLLA0F01012g or KLLA0F04125g or KLLA0F04257g or KLLA0F23419g or KLLA0F27093g.
- C00385 Xanthine [extracellular] + C00080 H+ [extracellular] → C00385 Xanthine [cytoplasmic] + C00080 H+ [cytoplasmic]. T01666 C7 (1.0Xanthine(EXTR)+1.0H+(EXTR)=>1.0Xanthine(CYTO)+1.0H+(CYTO)), encoded by KLLA0D04356g.
- C00080 H+ [extracellular] + C00183 L-Valine [extracellular] → C00080 H+ [cytoplasmic] + C00183 L-Valine [cytoplasmic]. T00930 2 0 C7 (1.0H+(EXTR)+1.0L-Valine(EXTR)=>1.0H+(CYTO)+1.0L-Valine(CYTO)), encoded by KLLA0A06666g or KLLA0A06886g or KLLA0A06930g or KLLA0A10813g or KLLA0A11770g or KLLA0B00385g or KLLA0B06776g or KLLA0B09922g or KLLA0B13233g or KLLA0B14685g or KLLA0C01606g or KLLA0C02277g or KLLA0C02343g or KLLA0C02365g or KLLA0C13277g or KLLA0C15521g or KLLA0C15873g or KLLA0D16830g or KLLA0E00507g or KLLA0E06931g or KLLA0E08559g or KLLA0E12959g or KLLA0E13795g or KLLA0E14675g or KLLA0E16281g or KLLA0E24993g or KLLA0F01012g or KLLA0F04125g or KLLA0F04257g or KLLA0F23419g or KLLA0F27093g.
- C00302 DL-Glutamate [extracellular] + C00080 H+ [extracellular] → C00302 DL-Glutamate [cytoplasmic] + C00080 H+ [cytoplasmic]. T01120 C7 (1.0DL-Glutamate(EXTR)+1.0H+(EXTR)=>1.0DL-Glutamate(CYTO)+1.0H+(CYTO)), encoded by KLLA0A06666g or KLLA0A06886g or KLLA0A06930g or KLLA0A10813g or KLLA0A11770g or KLLA0B00385g or KLLA0B06776g or KLLA0B09922g or KLLA0B14685g or KLLA0C01606g or KLLA0C02343g or KLLA0C02365g or KLLA0C15521g or KLLA0C15873g or KLLA0D16830g or KLLA0E12959g or KLLA0E14675g or KLLA0E16281g or KLLA0E24993g or KLLA0F01012g or KLLA0F23419g or KLLA0F27093g.
- C00114 Choline [cytoplasmic] + C00080 H+ [extracellular] → C00114 Choline [extracellular] + C00080 H+ [cytoplasmic]. T02086 C7 (1.0Choline(CYTO)+1.0H+(EXTR)=>1.0Choline(EXTR)+1.0H+(CYTO)), encoded by KLLA0A06952g.
- C00114 Choline [extracellular] ⇌ C00114 Choline [cytoplasmic]. T02340 C9 (1.0Choline(EXTR)<=>1.0Choline(CYTO)), encoded by GRP78_KLLA0D09559g or KLLA0A02343g or KLLA0E24157g.
- C00002 ATP [cytoplasmic] + C00001 H2O [cytoplasmic] + C00114 Choline [cytoplasmic] → C00009 Orthophosphate [cytoplasmic] + C00008 ADP [cytoplasmic] + C00114 Choline [extracellular]. T02577 434 0 0 0 0 C7 (1.0ATP(CYTO)+1.0H2O(CYTO)+1.0Choline(CYTO)=>1.0Orthophosphate(CYTO)+1.0ADP(CYTO)+1.0Choline(EXTR)), encoded by SPF1_KLULA_KLLA0E22265g or YPK9_KLULA_KLLA0B08217g.
- C00181 D-Xylose [extracellular] ⇌ C00181 D-Xylose [cytoplasmic]. T00192 C7 (1.0D-Xylose(EXTR)<=>1.0D-Xylose(CYTO)), encoded by FRT1_KLLA0E09021g or HGT1_KLLA0A11110g or KLLA0A03223g or KLLA0B00264g or KLLA0C12309g or KLLA0D00253g or KLLA0D00374g or KLLA0D05379g or KLLA0D19953g or KLLA0E00287g or KLLA0E01783g or KLLA0E03037g or KLLA0E06755g or KLLA0E14653g or KLLA0E20945g or KLLA0E25015g or KLLA0F05181g or KLLA0F06853g or KLLA0F26246g or LAC12_KLLA0B14861g or RAG1_KLLA0D13310g.
- C00031 D-Glucose [extracellular] ⇌ C00031 D-Glucose [cytoplasmic]. T00135 C7 (1.0D-Glucose(EXTR)<=>1.0D-Glucose(CYTO)), encoded by FRT1_KLLA0E09021g or HGT1_KLLA0A11110g or KLLA0A03223g or KLLA0B00264g or KLLA0C12309g or KLLA0D00253g or KLLA0D00374g or KLLA0D05379g or KLLA0D19953g or KLLA0E00287g or KLLA0E01783g or KLLA0E03037g or KLLA0E03829g or KLLA0E06755g or KLLA0E14653g or KLLA0E20945g or KLLA0E25015g or KLLA0F05181g or KLLA0F06853g or KLLA0F18106g or KLLA0F26246g or LAC12_KLLA0B14861g or RAG1_KLLA0D13310g.
- C00267 alpha-D-Glucose [extracellular] ⇌ C00267 alpha-D-Glucose [cytoplasmic]. T00135 11 C7 (1.0alpha-D-Glucose(EXTR)<=>1.0alpha-D-Glucose(CYTO)), encoded by FRT1_KLLA0E09021g or HGT1_KLLA0A11110g or KLLA0A03223g or KLLA0B00264g or KLLA0C12309g or KLLA0D00253g or KLLA0D00374g or KLLA0D05379g or KLLA0D19953g or KLLA0E00287g or KLLA0E01783g or KLLA0E03037g or KLLA0E03829g or KLLA0E06755g or KLLA0E14653g or KLLA0E20945g or KLLA0E25015g or KLLA0F05181g or KLLA0F06853g or KLLA0F18106g or KLLA0F26246g or LAC12_KLLA0B14861g or RAG1_KLLA0D13310g.
- C00221 beta-D-Glucose [extracellular] ⇌ C00221 beta-D-Glucose [cytoplasmic]. T00135 12 C7 (1.0beta-D-Glucose(EXTR)<=>1.0beta-D-Glucose(CYTO)), encoded by FRT1_KLLA0E09021g or HGT1_KLLA0A11110g or KLLA0A03223g or KLLA0B00264g or KLLA0C12309g or KLLA0D00253g or KLLA0D00374g or KLLA0D05379g or KLLA0D19953g or KLLA0E00287g or KLLA0E01783g or KLLA0E03037g or KLLA0E03829g or KLLA0E06755g or KLLA0E14653g or KLLA0E20945g or KLLA0E25015g or KLLA0F05181g or KLLA0F06853g or KLLA0F18106g or KLLA0F26246g or LAC12_KLLA0B14861g or RAG1_KLLA0D13310g.
- C00037 Glycine [cytoplasmic] → C00037 Glycine [extracellular]. T00129 14 C7 (1.0Glycine(CYTO)=>1.0Glycine(EXTR)), encoded by KLLA0A03883g or KLLA0A10681g or KLLA0C13233g or KLLA0C15961g or KLLA0E21759g or KLLA0F19448g.
- C00037 Glycine [mitochondrial] ⇌ C00037 Glycine [cytoplasmic]. T00129 14 C4 (1.0Glycine(MITO)<=>1.0Glycine(CYTO)), no gene assigned.
- C00966 2-Dehydropantoate [mitochondrial] ⇌ C00966 2-Dehydropantoate [cytoplasmic]. T00016 2291 C4 (1.02-Dehydropantoate(MITO)<=>1.02-Dehydropantoate(CYTO)), encoded by KLLA0E15423g.
- C00288 HCO3- [mitochondrial] → C00288 HCO3- [cytoplasmic]. T00120 907 C4 (1.0HCO3-(MITO)=>1.0HCO3-(CYTO)), encoded by KLLA0F15325g.
- C00141_3-Methyl-2-oxobutanoic acid_C5H8O3 [mitochondrial] ⇌ C00141_3-Methyl-2-oxobutanoic acid_C5H8O3 [cytoplasmic]. T00016 2403 C4 (1.03-Methyl-2-oxobutanoicacid(MITO)<=>1.03-Methyl-2-oxobutanoicacid(CYTO)), encoded by KLLA0E15423g.
- C00141_3-Methyl-2-oxobutanoic acid_C5H8O3 [cytoplasmic] + C00002 ATP [cytoplasmic] + C00001 H2O [cytoplasmic] → C00141_3-Methyl-2-oxobutanoic acid_C5H8O3 [extracellular] + C00009 Orthophosphate [cytoplasmic] + C00008 ADP [cytoplasmic]. T02790 1969 0 0 0 0 C7 (1.03-Methyl-2-oxobutanoicacid(CYTO)+1.0ATP(CYTO)+1.0H2O(CYTO)=>1.03-Methyl-2-oxobutanoicacid(EXTR)+1.0Orthophosphate(CYTO)+1.0ADP(CYTO)), encoded by DNF3_KLULA_DRS2_KLLA0E01651g or DRS2_KLULA_KLLA0A04015g or NEO1_KLULA_ALA2_KLLA0C08393g or SPF1_KLULA_KLLA0E22265g or YPK9_KLULA_KLLA0B08217g.
- C00141_3-Methyl-2-oxobutanoic acid_C5H8O3 [cytoplasmic] ⇌ C00141_3-Methyl-2-oxobutanoic acid_C5H8O3 [extracellular]. T00016 2403 C9 (1.03-Methyl-2-oxobutanoicacid(CYTO)<=>1.03-Methyl-2-oxobutanoicacid(EXTR)), encoded by GRP78_KLLA0D09559g or KLLA0E15423g.
- C16520_Hexadecenoyl-[acyl-carrier protein]_C16H29OSR [mitochondrial] ⇌ C16520_Hexadecenoyl-[acyl-carrier protein]_C16H29OSR [cytoplasmic]. T00131 100 C4 (1.0Hexadecenoyl-[acp](MITO)<=>1.0Hexadecenoyl-[acp](CYTO)), encoded by KLLA0D16280g.
- C04088_Octadecanoyl-[acyl-carrier protein]_C18H35OSR [mitochondrial] ⇌ C04088_Octadecanoyl-[acyl-carrier protein]_C18H35OSR [cytoplasmic]. T00131 101 C4 (1.0Octadecanoyl-[acp](MITO)<=>1.0Octadecanoyl-[acp](CYTO)), encoded by KLLA0D16280g.
- C01203_Oleoyl-[acyl-carrier protein]_C18H33OSR [mitochondrial] ⇌ C01203_Oleoyl-[acyl-carrier protein]_C18H33OSR [cytoplasmic]. T00131 102 C4 (1.0Decanoyl-[acp](MITO)<=>1.0Decanoyl-[acp](CYTO)), encoded by KLLA0D16280g.
- C02504 alpha-Isopropylmalate [mitochondrial] ⇌ C02504 alpha-Isopropylmalate [cytoplasmic]. T00016 1574 C4 (1.0alpha-Isopropylmalate(MITO)<=>1.0alpha-Isopropylmalate(CYTO)), encoded by KLLA0E15423g.
- C02504 alpha-Isopropylmalate [cytoplasmic] ⇌ C02504 alpha-Isopropylmalate [extracellular]. T00016 1574 C9 (1.0alpha-Isopropylmalate(CYTO)<=>1.0alpha-Isopropylmalate(EXTR)), encoded by GRP78_KLLA0D09559g or KLLA0E15423g.
- C05584 3-Methoxy-4-hydroxymandelate [extracellular] ⇌ C05584 3-Methoxy-4-hydroxymandelate [cytoplasmic]. T00821 123 C7 (1.03-Methoxy-4-hydroxymandelate(EXTR)<=>1.03-Methoxy-4-hydroxymandelate(CYTO)), encoded by GRP78_KLLA0D09559g or KLLA0E01167g or KLLA0E15423g.
- C05584 3-Methoxy-4-hydroxymandelate [cytoplasmic] ⇌ C05584 3-Methoxy-4-hydroxymandelate [mitochondrial]. T00821 123 C4 (1.03-Methoxy-4-hydroxymandelate(CYTO)<=>1.03-Methoxy-4-hydroxymandelate(MITO)), encoded by KLLA0E15423g.
- C05584 3-Methoxy-4-hydroxymandelate [mitochondrial] → C05584 3-Methoxy-4-hydroxymandelate [cytoplasmic]. T00120 3938 C4 (1.03-Methoxy-4-hydroxymandelate(MITO)=>1.03-Methoxy-4-hydroxymandelate(CYTO)), encoded by KLLA0F15325g.
- C00256 (R)-Lactate [extracellular] ⇌ C00256 (R)-Lactate [mitochondrial]. T00821 457 C74 (1.0(R)-Lactate(EXTR)<=>1.0(R)-Lactate(MITO)), encoded by GRP78_KLLA0D09559g or KLLA0E01167g or KLLA0E15423g.
- C00921 Dihydropteroate [extracellular] ⇌ C00921 Dihydropteroate [cytoplasmic]. T00821 1 C7 (1.0Dihydropteroate(EXTR)<=>1.0Dihydropteroate(CYTO)), encoded by GRP78_KLLA0D09559g or KLLA0E01167g or KLLA0E15423g.
- C00186 (S)-Lactate [extracellular] ⇌ C00186 (S)-Lactate [mitochondrial]. T00821 456 C74 (1.0(S)-Lactate(EXTR)<=>1.0(S)-Lactate(MITO)), encoded by GRP78_KLLA0D09559g or KLLA0E01167g or KLLA0E15423g.
- C04525 Fecosterol [cytoplasmic] ⇌ C04525 Fecosterol [endoplasmic_reticulum]. T Fecosterol C8 (Fecosterol(CYTO)<=>Fecosterol(E.R.)), no gene assigned.
- C00011 CO2 [extracellular] ⇌ C00011 CO2 [cytoplasmic]. T CO2 C7 (1.0CO2(EXTR)<=>1.0CO2(CYTO)), no gene assigned.
- C00011 CO2 [mitochondrial] ⇌ C00011 CO2 [cytoplasmic]. T CO2 C4 (1.0CO2(MITO)<=>1.0CO2(CYTO)), no gene assigned.
- C00005 NADPH [cytoplasmic] ⇌ C00005 NADPH [endoplasmic_reticulum]. T NADPH C8 (1.0NADPH(CYTO)<=>1.0NADPH(E.R.)), no gene assigned.
- C00006 NADP+ [cytoplasmic] ⇌ C00006 NADP+ [endoplasmic_reticulum]. T NADP C8 (1.0NADP+(CYTO)<=>1.0NADP+(E.R.)), no gene assigned.
- C00329 D-Glucosamine [extracellular] → C00329 D-Glucosamine [cytoplasmic]. T D-Glucosamine C7 (1.0D-Glucosamine(EXTR)=>1.0D-Glucosamine(CYTO)), no gene assigned.
- C05662 Homoisocitrate [mitochondrial] ⇌ C05662 Homoisocitrate [cytoplasmic]. T00016 2897 C4 (1.0Homoisocitrate(MITO)<=>1.0Homoisocitrate(CYTO)), encoded by KLLA0E15423g.
- C05662 Homoisocitrate [cytoplasmic] ⇌ C05662 Homoisocitrate [extracellular]. T00016 2897 C9 (1.0Homoisocitrate(CYTO)<=>1.0Homoisocitrate(EXTR)), encoded by GRP78_KLLA0D09559g or KLLA0E15423g.
- C05947 L-erythro-4-Hydroxyglutamate [mitochondrial] ⇌ C05947 L-erythro-4-Hydroxyglutamate [cytoplasmic]. T00016 292 C4 (1.0L-erythro-4-Hydroxyglutamate(MITO)<=>1.0L-erythro-4-Hydroxyglutamate(CYTO)), encoded by KLLA0E15423g.
- C05947 L-erythro-4-Hydroxyglutamate [cytoplasmic] ⇌ C05947 L-erythro-4-Hydroxyglutamate [extracellular]. T00016 292 C9 (1.0L-erythro-4-Hydroxyglutamate(CYTO)<=>1.0L-erythro-4-Hydroxyglutamate(EXTR)), encoded by GRP78_KLLA0D09559g or KLLA0E15423g.
- C06424_Tetradecanoic acid_C14H28O2 [cytoplasmic] ⇌ C06424_Tetradecanoic acid_C14H28O2 [extracellular]. T00016 1421 C9 (1.0Tetradecanoicacid(CYTO)<=>1.0Tetradecanoicacid(EXTR)), encoded by GRP78_KLLA0D09559g.
- C00246_Butanoic acid_C4H8O2 [cytoplasmic] ⇌ C00246_Butanoic acid_C4H8O2 [extracellular]. T00016 1268 C9 (1.0Butanoicacid(CYTO)<=>1.0Butanoicacid(EXTR)), encoded by GRP78_KLLA0D09559g.
- C00163 Propanoate [cytoplasmic] ⇌ C00163 Propanoate [extracellular]. T00016 1270 C9 (1.0Propanoate(CYTO)<=>1.0Propanoate(EXTR)), encoded by GRP78_KLLA0D09559g.
- C04230 1-Acyl-sn-glycero-3-phosphocholine [cytoplasmic] ⇌ C04230 1-Acyl-sn-glycero-3-phosphocholine [extracellular]. T00016 1395 C9 (1.01-Acyl-sn-glycero-3-phosphocholine(CYTO)<=>1.01-Acyl-sn-glycero-3-phosphocholine(EXTR)), encoded by GRP78_KLLA0D09559g or KLLA0E24157g.
- C00671_(S)-3-Methyl-2-oxopentanoic acid_C6H10O3 [mitochondrial] ⇌ C00671_(S)-3-Methyl-2-oxopentanoic acid_C6H10O3 [cytoplasmic]. T00016 3492 C4 (1.0(S)-3-Methyl-2-oxopentanoicacid(MITO)<=>1.0(S)-3-Methyl-2-oxopentanoicacid(CYTO)), encoded by KLLA0E15423g.
- C03793 N6,N6,N6-Trimethyl-L-lysine [cytoplasmic] ⇌ C03793 N6,N6,N6-Trimethyl-L-lysine [extracellular]. T00016 1155 C9 (1.0N6,N6,N6-Trimethyl-L-lysine(CYTO)<=>1.0N6,N6,N6-Trimethyl-L-lysine(EXTR)), encoded by GRP78_KLLA0D09559g or KLLA0E24157g.
- C00244 Nitrate [mitochondrial] → C00244 Nitrate [cytoplasmic]. T00120 4485 C4 (1.0Nitrate(MITO)=>1.0Nitrate(CYTO)), encoded by KLLA0F15325g.
- C00244 Nitrate [extracellular] ⇌ C00244 Nitrate [cytoplasmic]. T00015 C9 (1.0Nitrate(EXTR)<=>1.0Nitrate(CYTO)), encoded by FDHC_KLULA_KLLA0F25784g or GRP78_KLLA0D09559g.
- C01092 8-Amino-7-oxononanoate [cytoplasmic] ⇌ C01092 8-Amino-7-oxononanoate [extracellular]. T00016 970 C9 (1.08-Amino-7-oxononanoate(CYTO)<=>1.08-Amino-7-oxononanoate(EXTR)), encoded by GRP78_KLLA0D09559g or KLLA0E15423g.
- C03232 3-Phosphonooxypyruvate [cytoplasmic] ⇌ C03232 3-Phosphonooxypyruvate [extracellular]. T00016 798 C9 (1.03-Phosphonooxypyruvate(CYTO)<=>1.03-Phosphonooxypyruvate(EXTR)), encoded by GRP78_KLLA0D09559g or KLLA0E15423g.
- C00311 Isocitrate [mitochondrial] → C00311 Isocitrate [cytoplasmic]. T00120 2264 C4 (1.0Isocitrate(MITO)=>1.0Isocitrate(CYTO)), encoded by KLLA0F15325g.
- C00255 Riboflavin [extracellular] → C00255 Riboflavin [cytoplasmic]. T00290 C7 (1.0Riboflavin(EXTR)=>1.0Riboflavin(CYTO)), encoded by KLLA0A00132g or KLLA0A07249g or KLLA0B00143g or KLLA0C00132g or KLLA0C06677g or KLLA0C17336g or KLLA0D00143g or KLLA0D10131g or KLLA0D20009g or KLLA0E00133g or KLLA0F00154g or KLLA0F03168g or KLLA0F08525g or KLLA0F11077g or KLLA0F24200g.
- C00141_3-Methyl-2-oxobutanoic acid_C5H8O3 [mitochondrial] → C00141_3-Methyl-2-oxobutanoic acid_C5H8O3 [cytoplasmic]. T00120 2403 C4 (1.03-Methyl-2-oxobutanoicacid(MITO)=>1.03-Methyl-2-oxobutanoicacid(CYTO)), encoded by KLLA0F15325g.
- C00966 2-Dehydropantoate [mitochondrial] → C00966 2-Dehydropantoate [cytoplasmic]. T00120 2291 C4 (1.02-Dehydropantoate(MITO)=>1.02-Dehydropantoate(CYTO)), encoded by KLLA0F15325g.
- C00075 UTP [extracellular] ⇌ C00075 UTP [cytoplasmic]. T01918 49 C7 (1.0UTP(EXTR)<=>1.0UTP(CYTO)), encoded by KLLA0F15862g.
- C00075 UTP [extracellular] + C00015 UDP [cytoplasmic] ⇌ C00075 UTP [cytoplasmic] + C00015 UDP [extracellular]. T01191 C9 (1.0UTP(EXTR)+1.0UDP(CYTO)<=>1.0UTP(CYTO)+1.0UDP(EXTR)), encoded by KLLA0B12826g or KLLA0E02817g or KLLA0E09703g or KLLA0F04697g.
- C00075 UTP [extracellular] + C00105 UMP [cytoplasmic] ⇌ C00075 UTP [cytoplasmic] + C00105 UMP [extracellular]. T01192 C9 (1.0UTP(EXTR)+1.0UMP(CYTO)<=>1.0UTP(CYTO)+1.0UMP(EXTR)), encoded by KLLA0B12826g or KLLA0E02817g or KLLA0E09703g or KLLA0F04697g.
- C00075 UTP [cytoplasmic] + C00105 UMP [mitochondrial] ⇌ C00075 UTP [mitochondrial] + C00105 UMP [cytoplasmic]. T01192 C4 (1.0UTP(CYTO)+1.0UMP(MITO)<=>1.0UTP(MITO)+1.0UMP(CYTO)), encoded by KLLA0B12826g or KLLA0D14036g or KLLA0E02817g or KLLA0E09703g or KLLA0F04697g.
- C00105 UMP [extracellular] ⇌ C00105 UMP [cytoplasmic]. T01918 102 C7 (1.0UMP(EXTR)<=>1.0UMP(CYTO)), encoded by KLLA0F15862g.
- C00052 UDP-alpha-D-galactose [extracellular] + C00105 UMP [cytoplasmic] ⇌ C00052 UDP-alpha-D-galactose [cytoplasmic] + C00105 UMP [extracellular]. T02195 C7 (1.0UDP-alpha-D-galactose(EXTR)+1.0UMP(CYTO)<=>1.0UDP-alpha-D-galactose(CYTO)+1.0UMP(EXTR)), encoded by KLLA0D12848g.

Subsystem: Transporters pathway